Methionine Metabolism in Pseudomonas aeruginosa PAO1
Subsystem of Published model iMO1056, a genome-scale metabolic model of Pseudomonas aeruginosa PAO1. It holds 9 reactions and 8 genes.
The model file names no subsystems; reactions are grouped by the subsystem or pathway that their identifiers have in BiGG, VMH, KEGG or MetaCyc, so a group may be only a fragment of its pathway.

reaction | equation | compartment | EC | gene rule | PMID
AHSERL: O-acetylhomoserine (thiol)-lyase | O-Acetyl-L-homoserine + Methanethiol => Acetate + H+ + L-Methionine | cytosol | 2.5.1.49 | metY [PA5025] | -
METAT: methionine adenosyltransferase | ATP + H2O + L-Methionine => S-Adenosyl-L-methionine + Phosphate + Diphosphate | cytosol | 2.5.1.6 | metK [PA0546] | -
DKMD2K: 1,2-dihydroxy-3-keto-5-methylthiopentene dioxygenase (2-keto-4-methylthiobutyrate) | 1,2-dihydroxy-3-keto-5-methylthiopentene + O2 => 2-keto-4-methylthiobutyrate + Formate | cytosol | - | PA1684 | -
HSST: homoserine O-succinyltransferase | L-Homoserine + Succinyl-CoA => CoA + O-Succinyl-L-homoserine | cytosol | 2.3.1.46 | metX [PA0390] | -
SHSL1: O-succinylhomoserine lyase (L-cysteine) | L-Cysteine + O-Succinyl-L-homoserine => L-Cystathionine + H+ + Succinate | cytosol | 2.5.1.48 | PA0400 | -
CYSTGL: cystathionine g-lyase | L-Cystathionine + H2O => 2-Oxobutanoate + L-Cysteine + Ammonium | cytosol | 4.4.1.1 | PA0400 | -
SHSL2: O-succinylhomoserine lyase (H2S) | Hydrogen sulfide + O-Succinyl-L-homoserine => L-Homocysteine + Succinate | cytosol | 2.5.1.-, 2.5.1.48 | metZ [PA3107] | -
CYSTS: cystathionine b-synthase | L-Homocysteine + L-Serine => L-Cystathionine + H2O | cytosol | 4.2.1.22 | PA0399 | -
METS: methionine synthase | 5-Methyltetrahydrofolate + L-Homocysteine => H+ + L-Methionine + 5,6,7,8-Tetrahydrofolate | cytosol | 2.1.1.13 | metH [PA1843] | -

Genes: metY, PA0400, PA0399, PA1684, metX, metK, metH, metZ